Mechanisms by which autophagy modulation affects chemosensitivity are multifaceted and involve multiple signaling pathways
Deciphering the impact of circRNA-mediated autophagy on tumor therapeutic resistance: a novel perspective. Ting Wang, et al. Cell Mol Biol Lett. 2024;29(NA). PMC11046940, F2

The mechanisms by which autophagy modulation affects chemosensitivity are multifaceted and involve multiple signaling pathways. The PI3K/Akt/mTOR pathway suppresses autophagy, while PTEN activation, as well as CaMKKβ, ATM or LKB1-mediated AMPK activation, can promote autophagy by activating the ULK1/2 complex or deactivating mTOR. Autophagy is also induced by Src/STAT3 signaling pathway through HO-1 activation and the ERK/JNK signaling pathway activated by HMGB1. Additionally, ROS stimulates autophagy by inhibiting JAK2/STAT3 and p38/mTOR pathways, while the IL-6/STAT3 pathway activates ERK and induces autophagy by repressing ERS. These signaling pathways further regulate the sensitivity of tumor cells to chemotherapy through the activation or hyperactivation of autophagy

Automatic matches of the figure's words to Homo sapiens gene names (unchecked): MLST8, ATG101, ATG13, ULK1, ULK2, SNAR-E, ATG5, ATG16L1, ATG12, ATG7, ATG10, ATG3, SQSTM1
